SynGO synapse annotation of Cpne7
Organism: Mus musculus
Type: Gene Ontology causal activity model
Rationale: Figure 3, 4: mass spectrometry and immunofluorescence imaging of both synaptosomes and dopaminergic (selected by FACS) synaptosomes all showed synaptic localization for Copine7 (CPNE7).. Experimental description: M&M: "We used a transgenic mouse line expressing cre recombinase under the control of the dopamine transporter (DAT-cre+; MGI:3770172, RRID: MGI:3770172)23, WT C57BL/6 N littermates, as well as a VGLUT1venus knock-in mouse line (MGI Cat# 5297706, RRID:MGI:5297706)58." antibody: Rabbit polyclonal anti-Cpne7, OriGene, Cat# TA334534, RRID:N/A, Lot QC28458/40659

Annotated activities:
1. activity of Cpne7 [PMID 35660742]
   occurs in: synapse [PMID 35660742]

Gene products: Cpne7